7-cyano-7-deazaguanine biosynthesis in Brucella canis (strain ATCC 23365 / NCTC 10854 / RM-666)

Class: Purine metabolism

Member: 7-cyano-7-deazaguanine synthase, gene queC (BCAN_A2017), UniProt A9M959, EC 6.3.4.20
  7-carboxy-7-carbaguanine + NH4(+) + 2 ATP => 7-cyano-7-carbaguanine + 2 AMP + 2 diphosphate + 2 H(+) [RHEA:27982]
  7-carboxy-7-carbaguanine + ATP + H(+) => 7-carboxyadenylyl-7-carbaguanine + diphosphate [RHEA:85175]
  7-carboxyadenylyl-7-carbaguanine + NH4(+) => 7-amido-7-carbaguanine + AMP + 2 H(+) [RHEA:85179]
  7-amido-7-carbaguanine + ATP => 7-iminomethyladenylyl-7-carbaguanine + diphosphate [RHEA:85183]
  7-iminomethyladenylyl-7-carbaguanine => 7-cyano-7-carbaguanine + AMP + H(+) [RHEA:85187]
  Cofactors: Zn(2+)
  Function: Catalyzes the ATP-dependent conversion of 7-carboxy-7-deazaguanine (CDG) to 7-cyano-7-deazaguanine (preQ(0)).
  Evidence for the pathway: by sequence model
